Reaction: Protein glutamine (MNXM6401) + Alkylamine (MNXM730117) = NH4(+) (MNXM729302) + Protein N5-alkylglutamine (MNXM732493)
Not balanced or not checked.

The same reaction in each source database:
- KEGG: Protein glutamine + Alkylamine <=> Protein N5-alkylglutamine + Ammonia

Names: protein-glutamine:amine gamma-glutamyltransferase; protein-glutamine gamma-glutamyltransferase
EC numbers: 2.3.2.13 (protein-glutamine gamma-glutamyltransferase)
Source identifiers: KEGG R03983
MetaNetX MNXR148489
